Causal activity model. Organism: Danio rerio.

1. activity of fanca [mutant phenotype: PMID 34991062]
   is causally upstream of or within erythrocyte homeostasis [mutant phenotype: PMID 34991062]

2. activity of fanca [mutant phenotype: PMID 34991062]
   is causally upstream of or within leukocyte homeostasis [mutant phenotype: PMID 34991062]

3. activity of fanca [mutant phenotype: PMID 34991062]
   is causally upstream of or within blood coagulation [mutant phenotype: PMID 34991062]

4. activity of rad51c [mutant phenotype: PMID 34991062]
   is causally upstream of or within erythrocyte homeostasis [mutant phenotype: PMID 34991062]

5. activity of rad51c [mutant phenotype: PMID 34991062]
   is causally upstream of or within leukocyte homeostasis [mutant phenotype: PMID 34991062]

6. activity of rad51c [mutant phenotype: PMID 34991062]
   is causally upstream of or within blood coagulation [mutant phenotype: PMID 34991062]

Gene products: fanca, rad51c

Model: Blood coagulation enabled by fanca and rad51c Drer